Ganglioside GM1b (d18:1(4E))
============================

SwissLipids class SLM:000001049.
Abbreviation: GM1b(d18:1(4E))
Synonyms: alpha-N-acetylneuraminosyl-(2->3)-beta-D-galactosyl-(1->3)-N-acetyl-beta-D-galactosaminyl-(1->4)-beta-D-galactosyl-(1->4)-beta-D-glucosyl-(1<->1')-ceramide | alpha-N-acetylneuraminosyl-(2->3)-beta-D-galactosyl-(1->3)-N-acetyl-beta-D-galactosaminyl-(1->4)-beta-D-galactosyl-(1->4)-beta-D-glucosyl-(1<->1')-N-acyl-sphing-4-enine | Ganglioside GM1b d18:1(4E))
Parent class: Ganglioside GM1b
Formula: C56H95N3O31R
SMILES: CCCCCCCCCCCCC\C=C\[C@@H](O)[C@H](CO[C@@H]1O[C@H](CO)[C@@H](O[C@@H]2O[C@H](CO)[C@H](O[C@@H]3O[C@H](CO)[C@H](O)[C@H](O[C@@H]4O[C@H](CO)[C@H](O)[C@H](O[C@@]5(C[C@H](O)[C@@H](NC(C)=O)[C@@H](O5)[C@H](O)[C@H](O)CO)C([O-])=O)[C@H]4O)[C@H]3NC(C)=O)[C@H](O)[C@H]2O)[C@H](O)[C@H]1O)NC([*])=O
ChEBI: CHEBI:78568
Lipid structures in the class: 85
PMIDs: 10207017, 10521438, 10702226, 11980897, 12668675, 12716912, 16169874, 17123352, 8144500, 8180204, 8288606, 8375377, 8706663, 8920913, 9199191, 9266697